Enzyme: glycoprotein O-fatty-acyltransferase
EC 2.3.1.142
Class: Transferases > Acyltransferases > Transferring groups other than aminoacyl groups
Systematic name: fatty-acyl-CoA:mucus-glycoprotein fatty-acyltransferase
Also called: protein acyltransferase

Reaction:
palmitoyl-CoA + mucus glycoprotein = CoA + O-palmitoylglycoprotein

Reactions in KEGG:
Palmitoyl-CoA + Mucus glycoprotein <=> CoA + O-Palmitoylglycoprotein (R04021)

Substrates:
palmitoyl-CoA; mucus glycoprotein

Products:
CoA; O-palmitoylglycoprotein

History:
EC 2.3.1.142 created 1992

References:
Kasinathan C et al. Purification of protein fatty acyltransferase and determination of its distribution and topology. J Biol Chem 265:5139-44 (1990) PMID:2318887
